Valine, leucine and isoleucine degradation in Streptomyces coelicolor A3(2)
Subsystem of Sco-GEM, a genome-scale metabolic model of Streptomyces coelicolor A3(2). It holds 12 reactions and 31 genes.
The model file names no subsystems; reactions are grouped by the subsystem or pathway that their identifiers have in BiGG, VMH, KEGG or MetaCyc, so a group may be only a fragment of its pathway.

reaction | equation | compartment | EC | gene rule | PMID
Aldehyde dehydrogenase (NAD+) | H2O + (S)-Methylmalonate semialdehyde + NAD+ => 2 H+ + Methylmalonate + NADH | cytoplasm | 1.2.1.3 | SCI30A.27c [SCO1706] or SCE9.27c [SCO3420] or SCK13.05c [SCO4913] or SC5H4.03 [SCO5679] | -
3-hydroxyacyl-CoA dehydratase (3-hydroxyisobutyryl-CoA) | 2-Methylprop-2-enoyl-CoA + H2O <=> (S)-3-Hydroxyisobutyryl-CoA | cytoplasm | 4.2.1.17 | SCD10.16 [SCO4384] or SC5F2A.15 [SCO6732] | -
methylcrotonoyl-CoA carboxylase | 3-Methylbut-2-enoyl-CoA + ATP + Bicarbonate => 3-Methylglutaconyl-CoA + ADP + H+ + Phosphate | cytoplasm | 6.4.1.4 | SCO2776 and SCO2777 | -
methylglutaconyl-CoA hydratase | 3-Methylglutaconyl-CoA + H2O <=> Hydroxymethylglutaryl-CoA | cytoplasm | 4.2.1.18 | SCK13.22 [SCO4930] | -
2-oxoisovalerate dehydrogenase (acylating; 4-methyl-2-oxopentaoate) | 4-Methyl-2-oxopentanoate + CoA + NAD+ => CO2 + Isovaleryl-CoA + NADH | cytoplasm | 1.2.1.25 | ((SCO3816 and SCO3817) or (SCO3830 and SCO3831)) and (SCO3815 or SCO3829) and (SCM1.17c [SCO0884] or SCO2180 or SCK13.11 [SCO4919]) | -
2-oxoisovalerate dehydrogenase (acylating; 3-methyl-2-oxobutanoate) | 3-Methyl-2-oxobutanoate + CoA + NAD+ => CO2 + Isobutyryl-CoA + NADH | cytoplasm | 1.2.1.25 | ((SCO3816 and SCO3817) or (SCO3830 and SCO3831)) and (SCO3815 or SCO3829) and (SCM1.17c [SCO0884] or SCO2180 or SCK13.11 [SCO4919]) | -
2-oxoisovalerate dehydrogenase (acylating; 3-methyl-2-oxopentanoate) | (S)-3-Methyl-2-oxopentanoate + CoA + NAD+ => 2-Methylbutanoyl-CoA + CO2 + NADH | cytoplasm | 1.2.1.25 | ((SCO3816 and SCO3817) or (SCO3830 and SCO3831)) and (SCO3815 or SCO3829) and (SCM1.17c [SCO0884] or SCO2180 or SCK13.11 [SCO4919]) | -
acyl-CoA dehydrogenase (2-Methyl-butanoyl-CoA) | 2-Methylbutanoyl-CoA + FAD => trans-2-Methylbut-2-enoyl-CoA + FADH2 | cytoplasm | 1.3.99.2 | SCO2779 | -
2-Methylprop-2-enoyl-CoA (2-Methylbut-2-enoyl-CoA) | trans-2-Methylbut-2-enoyl-CoA + H2O <=> (S)-3-Hydroxy-2-methylbutyryl-CoA | cytoplasm | 4.2.1.17 | SCD10.16 [SCO4384] or SC5F2A.15 [SCO6732] | -
3-hydroxyacyl-CoA dehydrogenase (2-Methylacetoacetyl-CoA) | (S)-3-Hydroxy-2-methylbutyryl-CoA + NAD+ <=> 2-Methyl-3-acetoacetyl-CoA + H+ + NADH | cytoplasm | 1.1.1.35 | SC5F2A.15 [SCO6732] | -
acetyl-CoA C-acetyltransferase | 2-Methyl-3-acetoacetyl-CoA + CoA => Acetyl-CoA + Propanoyl-CoA | cytoplasm | 2.3.1.9, 2.3.1.16 | SCE25.20 [SCO3079] or SCD35.09 [SCO4502] or SC8F4.03 [SCO5399] or SC5F2A.14 [SCO6731] or SC6A5.37 [SCO6788] or 2SCG61.06c [SCO1324] or SC1C3.15c [SCO6027] or SCO6701 or pcaF [SCO6967] | -
Butyryl-CoA dehydrogenase | 2-Methylbutanoyl-CoA + Menaquinone 9 => trans-2-Methylbut-2-enoyl-CoA + Menaquinol 9 | cytoplasm | 1.3.8.7, 1.3.99.12 | SCI30A.11 [SCO1690] or SCO2774 or SCO6787 or SCO2779 | -